MNXR150263: acetyl-CoA:corrinoid protein O-acetyltransferase

Reaction: acetyl-CoA + 2 H(+) + Co(I) corrinoid protein = Methyl-Co(III) corrinoid protein + carbon monoxide(1+) + CoA
Mass and charge balanced.
Compounds:
- acetyl-CoA (MNXM1104266; chebi:57288), C23H34N7O17P3S, charge -4, SMILES CC(=O)SCCNC(=O)CCNC(=O)[C@H](O)C(C)(C)COP(=O)([O-])OP(=O)([O-])OC[C@H]1O[C@@H](N2C=NC3=C2N=CN=C3N)[C@H](O)[C@@H]1OP(=O)([O-])[O-]
- H(+) (MNXM1; mnx:PROTON), H, charge 1, SMILES [H+]
- Co(I) corrinoid protein (MNXM5691; keggC:C06021), C19CoN4*21, charge 0, SMILES [*]/C1=C2/N=C(/C([*])=C3\N=C(/C([*])=C4\N([Co])C([*])(C([*])([*])C4([*])[*])C4([*])N=C1C([*])([*])C4([*])[*])C([*])([*])C3([*])[*])C([*])([*])C2([*])[*]
- Methyl-Co(III) corrinoid protein (MNXM5822; keggC:C06020), C20H3CoN4*21, charge 1, SMILES [*]/C1=C2/N=C(/C([*])=C3\N=C(/C([*])=C4\N([Co+]C)C([*])(C([*])([*])C4([*])[*])C4([*])N=C1C([*])([*])C4([*])[*])C([*])([*])C3([*])[*])C([*])([*])C2([*])[*]
- carbon monoxide(1+) (MNXM726638; chebi:58072), CHO, charge 1, SMILES [H]C#[O+]
- CoA (MNXM727276; chebi:57287), C21H32N7O16P3S, charge -4, SMILES CC(C)(COP(=O)([O-])OP(=O)([O-])OC[C@H]1O[C@@H](N2C=NC3=C2N=CN=C3N)[C@H](O)[C@@H]1OP(=O)([O-])[O-])[C@@H](O)C(=O)NCCC(=O)NCCS
EC numbers: 2.3.1.169 (CO-methylating acetyl-CoA synthase)

The same reaction in each source database:
- ModelSEED rxn12080 (acetyl-CoA:corrinoid protein O-acetyltransferase; R08433): Acetyl-CoA + 2 H+ + Corrinoid = CoA + CO + Methylcorrinoid
